Associations of plasma sphingolipid profiles with insulin response during oral glucose testing in Icelandic horses
Associations of plasma sphingolipid profiles with insulin response during oral glucose testing in Icelandic horses. Yue Hei Leung, et al. J Vet Intern Med. 2021 Jul-Aug;35(4):2009-2018. PMC8295691, F1

An overview of sphingolipid metabolic pathways, according to Merrill and Maceyka and Spiegel. The synthesis of ceramide begins with the condensation reaction of serine and palmitoyl‐CoA to form 3‐ketosphinganine. Along the de novo synthesis pathway (red), 3‐ketosphinganine is reduced to sphinganine. Sphinganine is coupled with fatty acyl‐CoA to form dihydroceramide, and a double bond is added on dihydroceramide to form ceramide. Ceramide is the central hub of the sphingolipid metabolism, which can be modified into sphingomyelin through the sphingomyelinase pathway (blue) and can be modified into glycosphingolipids or phosphorated sphingolipids through the salvage pathway (green). Double‐headed arrows indicate a reversible reaction
